NEURL2: pathway-derived functional interactions
Reactome functional interaction network. Organism: Homo sapiens.

NEURL2 is acted on by [catalysis] COPS2, COPS3, COPS4, COPS5, COPS6, COPS7A, COPS7B, COPS8, GPS1.
NEURL2 is functionally linked, without direction, to [same complex, shared input] CAND1, CCDC22, COMMD1, DCUN1D1, NEDD8, UBE2F.
NEURL2 is functionally linked, without direction, to [same complex] CUL5, ELOB, ELOC, RNF7.